cytochalasin E
Rattus norvegicus, Comparative Toxicogenomics Database, MeSH C007215

Effects on cell and tissue processes:
- cytochalasin E promotes the reaction [[Sodium Chloride deficiency results in increased hypotonic response] which results in increased secretion of Excitatory Amino Acid Agonists], in Hippocampus (PMID 11512036)
